KDO(2)-lipid A biosynthesis in Mesorhizobium japonicum (strain LMG 29417 / CECT 9101 / MAFF 303099) (Mesorhizobium loti (strain MAFF 303099))

Class: Glycolipid biosynthesis

Member: Acyl carrier protein AcpXL, gene acpXL (mlr1174), UniProt Q98L53
  Location: Cytoplasm
  Function: Carrier of the growing fatty acid chain in fatty acid biosynthesis. Is involved in the transfer of long hydroxylated fatty acids to lipid A (By similarity).
